# heme ligase
KEGG ortholog K17949
Symbol: HDP
EC: 4.99.1.8

[Functional classification]
* KEGG Orthology (KO) > Not Included in Pathway or Brite > Unclassified: metabolism > Enzymes with EC numbers
* Enzymes > 4. Lyases > 4.99  Other lyases > 4.99.1  Sole sub-subclass for lyases that do not belong in the other subclasses > 4.99.1.8  heme ligase

[References]
* Jani D et al. HDP-a novel heme detoxification protein from the malaria parasite. PLoS Pathog 4:e1000053 (2008) doi:10.1371/journal.ppat.1000053
